MRPL13 (Homo sapiens): relations recorded in Comparative Toxicogenomics Database
This database curates links between chemicals and genes. Its gene-to-gene pairs are inferred by rule, often only because both genes are linked to the same chemical, so the cited papers may not show a direct effect.

MRPL13 has its state changed by AQP7 [PMID 11972053, 32406909]; AQP9 [PMID 11972053, 19341753, 32406909]; AS3MT [PMID 28537708, 32406909]; CTSL [PMID 23968587, 32406909]; GSTO1 [PMID 16930657, 32406909]; PNP [PMID 12928150, 19248796, 32406909]; SLCO1B1 [PMID 16479312, 32406909].
MRPL13 is affected by 2-methylcholine [PMID 21179406]; 2-palmitoylglycerol [PMID 37199045]; CGP 52608 [PMID 28238834]; acrylamide [PMID 32763439]; aflatoxin B1 [PMID 27153756]; arsenite(3-) [PMID 32406909]; atrazine [PMID 22378314]; benzo[a]pyrene diol epoxide I [PMID 19150397]; bisphenol A [PMID 21786754, 30903817, 33376534]; chloropicrin [PMID 26352163]; cyclosporin A [PMID 25562108]; dicrotophos [PMID 28302478]; diuron [PMID 35967413]; ivermectin [PMID 32959892]; lipopolysaccharide [PMID 31059760]; ozone [PMID 35430440]; paracetamol [PMID 29067470, 31059760]; piroxicam [PMID 21858171]; quercetin [PMID 15221776]; ribonucleotide; sunitinib [PMID 31533062]; thapsigargin [PMID 22378314]; tunicamycin [PMID 22378314]; urethane [PMID 28818685]; valproic acid [PMID 23179753, 25979313, 29154799].
MRPL13 is affected by vorinostat [PMID 27188386].
MRPL13 is in a complex with G3BP1; RORA.